MNXR184078: pyruvate, water dikinase

Reaction: pyruvate + ATP + H2O = AMP + phosphate
Not balanced or not checked.
EC numbers: 2.7.9.2 (pyruvate, water dikinase)

The same reaction in each source database:
- ModelSEED rxn41481: H2O + ATP + Pyruvate = Phosphate + AMP + 2 H+
